Possible Homo sapiens genes, matched automatically to the figure's text: IFNG, CXCL9, CXCL10, APC

Caption: (a) Th17 cells from blood and peripheral tissues are recruited into the tumor environment. Tumor-associated myeloid antigen-presenting cells (APCs) secrete IL-1 and IL-23, which results in Th17 cell expansion. (b) Th17 cells express polyfunctional cytokines including IL-17 and IFNγ. (c) Th17 cell-derived IL-17, IFNγ, along with Th1-derived IFNγ, stimulates expression of CXCL9 and CXCL10 in the tumor environment. (d) These chemokines recruit T cells and NK cells into the local environment, where they execute antitumor responses. (e) Treg cells are enriched in the tumor environment, which suppress Th17 cell expansion through an adenosinergic pathway. This model is based on published information.
Paper: Deciphering the role of Th17 cells in human disease. Cailin Moira Wilke, et al. Trends Immunol. ;32(12):603-611. PMC3224806, F1
Pathway figure: Deciphering the role of Th17 cells in human disease
